Pathway figure: The mechanism by which HYP ameliorates DSS-induced UC and associated anxiety-like behaviors
Paper: Microbiota-driven therapeutic efficacy of Hyperoside in ulcerative colitis and associated anxiety. Li Yin, et al. Front Cell Infect Microbiol. 2026 Jan 29;16(NA). PMC12894414, F9
Automatic matches of the figure's words to Mus musculus gene names (unchecked): Bdnf, Il1, Tnf

Caption: Schematic of the mechanism by which HYP ameliorates DSS-induced UC and associated anxiety-like behaviors. HYP alleviates UC and comorbid anxiety through gut microbiota-dependent mechanisms. It remodels the gut microbial community, thereby enhancing host arginine metabolism and directly modulating the MAPK/PI3K-Akt/NF-κB signaling pathways. This integrated action suppresses systemic and neuroinflammation, restores intestinal barrier function, and ultimately ameliorates both colonic pathology and anxiety-like behaviors
